CtsR regulon
Anoxybacillus flavithermus WK1, RegPrecise 3

Biological process: Heat shock response
Effector: Heat shock
Regulator family: CtsR
Regulator locus tag: Aflv_0074
Regulog: CtsR - Bacillales
Regulator type: Transcription factor
Regulation mode: repressor
Size: 8 genes in 4 operons
Method: comparative genomics reconstruction; positions are relative to the first gene's start codon

Regulated operons:
Operon clpP
  Site: TTTGACC-(3)-ATTGACC at -70 (score 0.6)
  clpP (Aflv_2522): ATP-dependent Clp protease proteolytic subunit (EC 3.4.21.92)
Operon clpB
  Site: GGTCAAA-(3)-AGTCAAA at -34 (score 8.4)
  clpB (Aflv_2144): Class III stress response-related ATPase
Operon ctsR-mcsA-mcsB-clpC-radA
  Site: AGTCAAA-(3)-AGTCAAA at -41 (score 8.5)
  ctsR (Aflv_0074): Transcriptional repressor of class III stress genes, CtdR fsmily
  mcsA (Aflv_0075): Modulator of heat shock repressor CtsR, McsA
  mcsB (Aflv_0076): Tyrosine kinase McSB, modulator of heat shock repressor CtsR
  clpC (Aflv_0077): class III stress response-related ATPase, AAA+ superfamily
  radA (Aflv_0078): DNA repair protein RadA
Operon clpE
  Site: AGTCAAA-(3)-GGTCAAA at 5 (score 8.4)
  clpE (Aflv_1984): ATP-dependent Clp protease (class III stress gene)
